Operon: yjgM
Organism: Escherichia coli K-12 MG1655
Source: RegulonDB 14.5
Location: 4479034-4479537, reverse strand
Promoter sequences: the transcription start is the capital letter

Genes in order:
1. yjgM (b4256): putative N-acetyltransferase YjgM

Transcription units:
- yjgM; activated by Nac. Weak evidence.
